Relations of Homo sapiens GGCT in Recon X, through Pathway Commons
These relations were computed from reaction records, so a cited paper may support only one of the underlying steps.

GGCT catalyses a step that follows the step catalysed by GGT1 [PMID 2570694, 15469854].
GGCT catalyses a step that precedes the step catalysed by CNDP1 [PMID 2570694, 4919261, 6993048, 12473676, 20178671]; CNDP2 [PMID 2570694, 4919261, 6993048, 12473676, 20178671]; GGT1 [PMID 2570694, 15469854]; GPT [PMID 2570694, 11863375]; GPT2 [PMID 2570694, 11863375]; OPLAH [PMID 2570694, 9516961, 9751079, 17932939, 18515354, 21651516 and 1 more]; PLPBP [PMID 2570694]; SLC1A4 [PMID 2570694, 14530974]; SLC1A5 [PMID 2570694, 14530974]; SLC36A1 [PMID 2570694, 11390972, 11959859]; SLC38A3 [PMID 2570694, 10823827, 12845534]; SLC38A5 [PMID 2570694, 10823827, 12845534]; SLC3A1 [PMID 2570694, 10958334, 11546643, 18195088, 19184091]; SLC3A2 [PMID 2570694, 10734121, 10863037, 14770310]; SLC7A10 [PMID 2570694, 10734121, 10863037, 14770310]; SLC7A5 [PMID 2570694, 14770309, 14770310]; SLC7A6 [PMID 2570694, 14770309, 14770310]; SLC7A9 [PMID 2570694, 10958334, 11546643, 18195088, 19184091]; TRHDE [PMID 2570694, 10491199].
GGCT controls consumption of gamma-Glu-Ala [PMID 2570694].
GGCT controls production of 5-oxoprolinate [PMID 2570694]; L-alanine [PMID 2570694].